Med18 (MGI:MGI:1914469)
GO-CAM causal activity model. Organism: Mus musculus.

Other statements:
- Med18 (part of mediator complex) [PMID 14638676]
- Med18 (part of mediator complex) [PMID 20508642]